Organism: Gorilla gorilla gorilla (Western lowland gorilla)

Member: Cytochrome c oxidase subunit 4 isoform 1, mitochondrial, gene COX4I1, UniProt O46578
  Location: Mitochondrion inner membrane; Single-pass membrane protein
  Function: Component of the cytochrome c oxidase, the last enzyme in the mitochondrial electron transport chain which drives oxidative phosphorylation. The respiratory chain contains 3 multisubunit complexes succinate dehydrogenase (complex II, CII), ubiquinol-cytochrome c oxidoreductase (cytochrome b-c1 complex, complex III, CIII) and cytochrome c oxidase (complex IV, CIV), that cooperate to transfer electrons derived from NADH and succinate to molecular oxygen, creating an electrochemical gradient over the inner membrane that drives transmembrane transport and the ATP synthase. Cytochrome c oxidase is the component of the respiratory chain that catalyzes the reduction of oxygen to water. Electrons originating from reduced cytochrome c in the intermembrane space (IMS) are transferred via the dinuclear copper A center (CU(A)) of subunit 2 and heme A of subunit 1 to the active site in subunit 1, a binuclear center (BNC) formed by heme A3 and copper B (CU(B)). The BNC reduces molecular oxygen to 2 water molecules using 4 electrons from cytochrome c in the IMS and 4 protons from the mitochondrial matrix.
  Evidence for the pathway: by similarity
Member: Cytochrome c oxidase subunit 5A, mitochondrial, gene COX5A, UniProt B0VYX3
  Location: Mitochondrion inner membrane; Peripheral membrane protein; Matrix side
  Function: Component of the cytochrome c oxidase, the last enzyme in the mitochondrial electron transport chain which drives oxidative phosphorylation. The respiratory chain contains 3 multisubunit complexes succinate dehydrogenase (complex II, CII), ubiquinol-cytochrome c oxidoreductase (cytochrome b-c1 complex, complex III, CIII) and cytochrome c oxidase (complex IV, CIV), that cooperate to transfer electrons derived from NADH and succinate to molecular oxygen, creating an electrochemical gradient over the inner membrane that drives transmembrane transport and the ATP synthase. Cytochrome c oxidase is the component of the respiratory chain that catalyzes the reduction of oxygen to water. Electrons originating from reduced cytochrome c in the intermembrane space (IMS) are transferred via the dinuclear copper A center (CU(A)) of subunit 2 and heme A of subunit 1 to the active site in subunit 1, a binuclear center (BNC) formed by heme A3 and copper B (CU(B)). The BNC reduces molecular oxygen to 2 water molecules using 4 electrons from cytochrome c in the IMS and 4 protons from the mitochondrial matrix.
  Evidence for the pathway: by similarity
Member: Cytochrome c oxidase subunit 7C, mitochondrial, gene COX7C, UniProt P61638
  Location: Mitochondrion inner membrane; Single-pass membrane protein
  Function: Component of the cytochrome c oxidase, the last enzyme in the mitochondrial electron transport chain which drives oxidative phosphorylation. The respiratory chain contains 3 multisubunit complexes succinate dehydrogenase (complex II, CII), ubiquinol-cytochrome c oxidoreductase (cytochrome b-c1 complex, complex III, CIII) and cytochrome c oxidase (complex IV, CIV), that cooperate to transfer electrons derived from NADH and succinate to molecular oxygen, creating an electrochemical gradient over the inner membrane that drives transmembrane transport and the ATP synthase. Cytochrome c oxidase is the component of the respiratory chain that catalyzes the reduction of oxygen to water. Electrons originating from reduced cytochrome c in the intermembrane space (IMS) are transferred via the dinuclear copper A center (CU(A)) of subunit 2 and heme A of subunit 1 to the active site in subunit 1, a binuclear center (BNC) formed by heme A3 and copper B (CU(B)). The BNC reduces molecular oxygen to 2 water molecules using 4 electrons from cytochrome c in the IMS and 4 protons from the mitochondrial matrix.
  Evidence for the pathway: by similarity
Member: Cytochrome c oxidase subunit 8A, mitochondrial, gene COX8A, UniProt Q8SQ79
  Location: Mitochondrion inner membrane; Single-pass membrane protein
  Function: Component of the cytochrome c oxidase, the last enzyme in the mitochondrial electron transport chain which drives oxidative phosphorylation. The respiratory chain contains 3 multisubunit complexes succinate dehydrogenase (complex II, CII), ubiquinol-cytochrome c oxidoreductase (cytochrome b-c1 complex, complex III, CIII) and cytochrome c oxidase (complex IV, CIV), that cooperate to transfer electrons derived from NADH and succinate to molecular oxygen, creating an electrochemical gradient over the inner membrane that drives transmembrane transport and the ATP synthase. Cytochrome c oxidase is the component of the respiratory chain that catalyzes the reduction of oxygen to water. Electrons originating from reduced cytochrome c in the intermembrane space (IMS) are transferred via the dinuclear copper A center (CU(A)) of subunit 2 and heme A of subunit 1 to the active site in subunit 1, a binuclear center (BNC) formed by heme A3 and copper B (CU(B)). The BNC reduces molecular oxygen to 2 water molecules using 4 electrons from cytochrome c in the IMS and 4 protons from the mitochondrial matrix.
  Evidence for the pathway: by similarity

Pathway: oxidative phosphorylation (energy metabolism) in Gorilla gorilla gorilla (Western lowland gorilla).
